Drug: Palazestrant (USAN/INN)
KEGG drug D12827

Properties:
- Formula: C28H36FN3O
- Exact mass: 449.2842
- Mol weight: 449.60

Efficacy:
- Antineoplastic, Estrogen receptor antagonist

Targets:
- NR3A1 (ESR1)

Pathways of the targets:
- Endocrine resistance (hsa01522)
- Estrogen signaling pathway (hsa04915)
- Prolactin signaling pathway (hsa04917)
- Endocrine and other factor-regulated calcium reabsorption (hsa04961)
- Pathways in cancer (hsa05200)

Class:
- Antineoplastic
- DG01585  Estrogen receptor antagonist

Classification:
- Drug groups > Antineoplastic > DG01585  Estrogen receptor antagonist
- Target-based classification of drugs > Nuclear receptors > Estrogen like receptors > Estrogen receptor > NR3A1 (ESR1)

Comment:
- Treatment of breast cancer

Cross-references:
- CAS: 2092925-89-6
- PubChem: 497621240
